Ligand: GFH647
Type: synthetic organic

Targets:
1. Bruton tyrosine kinase [BTK] (inhibitor, inhibition; pIC50 8.0; human)
2. Bruton tyrosine kinase [BTK] (inhibitor, inhibition; pIC50 7.9; human)